Schematic model of glucocorticoid (GC)-induced molecular mechanism mediating the enhancement of contextual fear memory
BDNF-TrkB signaling through Erk1/2MAPK phosphorylation mediates the enhancement of fear memory induced by glucocorticoids. J-M Revest, et al. Mol Psychiatry. 2014 Sep;19(9):1001-1009. PMC4195976, Figure 5

Schematic model of glucocorticoid (GC)-induced molecular mechanism mediating the enhancement of contextual fear memory. Stress-increased GC secretion induces the expression of pro-brain-derived neurotrophic factor (pro-BDNF) (1) and tPA (2) proteins. tPA, whose role is to cleave plasminogen to plasmin, allows proteolytic processing of pro-BDNF into BDNF (3). Mature BDNF binds to and activates TrkB receptor (4). TrkB phosphorylation induces further phosphorylation and activation of Erk1/2MAPKsignaling pathway (5) to mediate the enhancement of contextual fear memory (6). This model, based on several studies including our own, is discussed in the main text.

Candidate Homo sapiens genes, from OCR of the figure and alias matching: BDNF, PLG, NTRK2, MAPK3
